MNXR176689: RXN-13421.c

Reaction: 15,15'-dihydroxy-beta-carotene (MNXM97054) = beta-carotene 15,15' epoxide (MNXM97059) + H2O (WATER)
Mass and charge balanced.
Compounds:
- 15,15'-dihydroxy-beta-carotene (MNXM97054; chebi:67228), C40H58O2, charge 0, SMILES CC1=C(/C=C/C(C)=C/C=C/C(C)=C/C(O)C(O)/C=C(C)/C=C/C=C(C)/C=C/C2=C(C)CCCC2(C)C)C(C)(C)CCC1
- beta-carotene 15,15' epoxide (MNXM97059; chebi:67227), C40H56O, charge 0, SMILES CC1=C(/C=C/C(C)=C/C=C/C(C)=C/C2OC2/C=C(C)/C=C/C=C(C)/C=C/C2=C(C)CCCC2(C)C)C(C)(C)CCC1
- H2O (WATER; mnx:WATER), H2O, charge 0, SMILES [H]O[H]

The same reaction in each source database:
- ModelSEED rxn23662 (RXN-13421.c): H2O + beta-carotene 15,15' epoxide = 15,15'-dihydroxy-beta-carotene
